MNXR178299: RXN-9117.c

Reaction: 1,7-dihydroxy-6,8-dimethoxy-2-methylanthraquinone (MNXM32402) = robustaquinone A (MNXM81038)
Not balanced or not checked.
Compounds:
- 1,7-dihydroxy-6,8-dimethoxy-2-methylanthraquinone (MNXM32402; metacycM:CPD-9629), C17H14O6, charge 0, SMILES COC1=CC2=C(C(=O)C3=C(C=CC(C)=C3O)C2=O)C(OC)=C1O
- robustaquinone A (MNXM81038; chebi:192449), C17H13O7, charge -1, SMILES COC1=CC2=C(C(=O)C3=C(C2=O)C(O)=CC(C)=C3[O-])C(OC)=C1O

The same reaction in each source database:
- ModelSEED rxn28435 (RXN-9117.c): 1,7-dihydroxy-6,8-dimethoxy-2-methylanthraquinone = 1,4,7-trihydroxy-6,8-dimethoxy-2methylanthraquinone
